Regulon: YhcF regulon
Species: Lactobacillus casei ATCC 334
Database: RegPrecise 3
Biological process: Multidrug resistance; Multidrug efflux
Regulator family: GntR/Others
Regulator locus tag: LSEI_1880
Regulog: YhcF - Lactobacillaceae
Regulator type: Transcription factor
Size: 3 genes in 1 operons
Method: comparative genomics reconstruction; positions are relative to the first gene's start codon

Regulated operons:
- yhcF-yhcG-yhcI. Site: AGTGTATTAGTAATCTAATACACT at -40 (score 6.9). Genes: yhcF (LSEI_1880): Transcriptional regulator, GntR family; yhcG (LSEI_1881): ABC-type multidrug transport system, ATPase component; yhcI (LSEI_1882): ABC-type multidrug transport system, permease component.
